EC 3.5.2.9: 5-oxoprolinase (ATP-hydrolysing) (BRENDA) (part 1 of 2)
Reaction: ATP + 5-oxo-L-proline + 2 H2O = ADP + phosphate + L-glutamate
Class: Hydrolases > Acting on carbon-nitrogen bonds, other than peptide bonds > In cyclic amides
Synonyms: 5-OPase, 5-oxo-L-prolinase, 5-oxoprolinase, 5OPase, ATP-dependent 5-oxoprolinase, FgOXP1, FgOXP2, FGSG_04902, FGSG_10203, L-pyroglutamate hydrolase, OPase, oplA, OPLAH, oxoprolinase, OXP1, PA4511, prokaryotic 5-oxoprolinase, PxpA, pxpA3, pxpB, pxpC, pyroglutamase, pyroglutamase (ATP-hydrolysing), pyroglutamate hydrolase, pyroglutamic hydrolase, SSO1667
BRENDA pathways: glutathione metabolism
KEGG pathways: Glutathione metabolism
MetaCyc pathways: 5-oxo-L-proline metabolism; gamma-glutamyl cycle

Hsu, T.; Meister, A. Metabolism in vivo of 5-oxo-L-proline and its inhibition by analogs of 5-oxo-L-proline (1985), Methods Enzymol., 113, 468-471.
Organisms: Mus musculus, Mus musculus NCS, Rattus norvegicus
Protein: mouse, NCS strain [Mus musculus, Mus musculus NCS]; rat [Rattus norvegicus]
Natural substrates and products: 5-oxo-L-proline + H2O + ATP -> L-glutamate + ADP + phosphate [Mus musculus, Rattus norvegicus, Mus musculus NCS]
Substrates and products: L-2-oxothiazolidine-4-carboxylate + H2O + ATP -> L-cysteine + ADP + phosphate [Rattus norvegicus]
Inhibitors (-): 3-methyl-5-oxo-L-proline [Mus musculus]; L-2-imidazolidone-4-carboxylate [Mus musculus, Rattus norvegicus]; L-2-Oxothiazolidine-4-carboxylate (competitive inhibitor) [Mus musculus]; L-2-Oxothiazolidine-4-carboxylate [Rattus norvegicus]
Source tissue: kidney [Mus musculus, Rattus norvegicus]

Seddon, A.P.; Li, L.; Meister, A. 5-Oxo-L-prolinase from Pseudomonas putida (1985), Methods Enzymol., 113, 451-458.
Organisms: Pseudomonas putida, Pseudomonas putida ALA, Rattus norvegicus
Protein: rat [Rattus norvegicus]
Substrates and products: 5-oxo-L-proline + H2O + ATP -> L-glutamate + ADP + phosphate [Rattus norvegicus]; 5-oxo-L-proline + H2O + ATP -> L-glutamate + ADP + phosphate (component F8 + component beta5) [Pseudomonas putida]; CTP + H2O -> ? (less than 5% of the activity observed with ATP) [Pseudomonas putida, Pseudomonas putida ALA]; dATP + H2O -> ? [Rattus norvegicus, Pseudomonas putida, Pseudomonas putida ALA]; GTP + H2O -> ? [Rattus norvegicus]; GTP + H2O -> ? (less than 5% of the activity observed with ATP) [Pseudomonas putida, Pseudomonas putida ALA]; L-2-oxothiazolidine-4-carboxylate + H2O + ATP -> L-cysteine + ADP + phosphate [Rattus norvegicus, Pseudomonas putida]; L-2-oxothiazolidine-4-carboxylic acid + H2O -> L-cysteine + ADP + phosphate [Rattus norvegicus, Pseudomonas putida]; MgATP2- + H2O -> ? [Rattus norvegicus]; MgATP2- + H2O -> ? (component beta5) [Pseudomonas putida]; no activity observed with 5-oxo-D-proline [Pseudomonas putida, Pseudomonas putida ALA]; UTP + H2O -> ? [Rattus norvegicus]; UTP + H2O -> ? (less than 5% of the activity observed with ATP) [Pseudomonas putida, Pseudomonas putida ALA]; XTP + H2O -> ? (less than 5% of the activity observed with ATP) [Pseudomonas putida]
KM: 0.002 mM for L-2-oxothiazolidine-4-carboxylic acid [Rattus norvegicus, Pseudomonas putida]; 0.008 mM for 5-oxo-L-proline [Rattus norvegicus, Pseudomonas putida]; 0.043 mM for 5-oxo-L-proline [Pseudomonas putida]; 0.15 mM for MgATP2- [Pseudomonas putida]
Specific activity: 75 µmol/min/mg (component F8) [Pseudomonas putida]; 243 µmol/min/mg (component beta5) [Pseudomonas putida]
Source tissue: kidney [Rattus norvegicus]
pH optimum: 8.2 (component beta5, cleavage of ATP) [Pseudomonas putida]; 9.5 (component F8, ATP-dependent conversion of 5-oxoproline to glutamate) [Pseudomonas putida]
Storage: 4°C [Pseudomonas putida]

Meister, A.; Griffith, O.W.; Williamson, J.M. 5-Oxo-L-Prolinase from rat kidney (1985), Methods Enzymol., 113, 445-451.
Organisms: Rattus norvegicus
Protein: rat
Natural substrates and products: 5-oxo-L-proline + H2O + ATP => L-glutamate + ADP + phosphate (conversion essentially irreversible, very slow reversal can be shown by measurement of ATP formation in presence of high glutamate concentrations)
Substrates and products: 5-oxo-L-proline + H2O + ATP => L-glutamate + ADP + phosphate; alpha-hydroxyglutarate lactone + H2O -> ?; ATP + H2O -> ?; ITP + H2O -> ?; L-2-oxothiazolidine-4-carboxylate + H2O + ATP -> L-cysteine + ADP + phosphate
Activators (+): 2-imidazolidone-4-carboxylate (5-oxoproline analog, stimulates rapid ATP cleavage, but is not hydrolyzed itself); 2-piperidone-6-carboxylate (stimulates ATP cleavage)
KM: 0.008 mM for 5-oxo-L-proline; 0.13 mM for ITP; 0.13 mM for ATP (measured in absence of 5-oxoproline); 0.17 mM for ATP
Specific activity: 87 µmol/min/mg
Source tissue: kidney
Subunits: dimer (2 * 142000, SDS-PAGE)
Molecular weight: 142000 Da (2 * 142000, SDS-PAGE); 325000 Da (gel filtration)

Seddon, A.P.; Li, L.; Meister, A. Resolution of 5-oxo-L-prolinase into a 5-oxo-L-proline-dependent ATPase and a coupling protein (1984), J. Biol. Chem., 259, 8091-8094.
Organisms: Pseudomonas putida, Rattus norvegicus
Protein: rat [Rattus norvegicus]
Natural substrates and products: 5-oxo-L-proline + H2O + ATP -> L-glutamate + ADP + phosphate [Rattus norvegicus, Pseudomonas putida]
Substrates and products: L-2-oxothiazolidine-4-carboxylate + H2O + ATP -> L-cysteine + ADP + phosphate [Rattus norvegicus, Pseudomonas putida]; MgATP2- + H2O -> ? [Pseudomonas putida]; no activity observed with 5-oxo-D-proline [Pseudomonas putida]
Metals and ions: K+ [Rattus norvegicus]; K+ (maximal activity of component A as an ATPase requires 80-300 mM) [Pseudomonas putida]
KM: 0.043 mM for 5-oxo-L-proline [Pseudomonas putida]; 0.15 mM for MgATP2- [Pseudomonas putida]
Specific activity: 75 µmol/min/mg (purified component B) [Pseudomonas putida]; 243 µmol/min/mg (purified component A) [Pseudomonas putida]
Source tissue: kidney [Rattus norvegicus]
Subunits: polymer (2 protein compounds, component A exhibits 5-oxo-L-proline depedent ATPase activity, component A composed of 6 heterodimers, 6 * 51000 + 6 * 64000, SDS-PAGE, component B is a coupling protein without ATPase activity, 8 * 82000, octamer, SDS-PAGE) [Pseudomonas putida]
Molecular weight: 51000 Da (2 protein compounds, component A exhibits 5-oxo-L-proline depedent ATPase activity, component A composed of 6 heterodimers, 6 * 51000 + 6 * 64000, SDS-PAGE, component B is a coupling protein without ATPase activity, 8 * 82000, octamer, SDS-PAGE) [Pseudomonas putida]; 64000 Da (2 protein compounds, component A exhibits 5-oxo-L-proline depedent ATPase activity, component A composed of 6 heterodimers, 6 * 51000 + 6 * 64000, SDS-PAGE, component B is a coupling protein without ATPase activity, 8 * 82000, octamer, SDS-PAGE) [Pseudomonas putida]; 82000 Da (2 protein compounds, component A exhibits 5-oxo-L-proline depedent ATPase activity, component A composed of 6 heterodimers, 6 * 51000 + 6 * 64000, SDS-PAGE, component B is a coupling protein without ATPase activity, 8 * 82000, octamer, SDS-PAGE) [Pseudomonas putida]; 115000 Da (native molecular weight, component A, gel filtration) [Pseudomonas putida]; 650000 Da (component B, gel filtration, native conditions) [Pseudomonas putida]; 750000 Da (component A, gel filtration, native conditions) [Pseudomonas putida]
pH optimum: 8.2 (component A-catalyzed 5-oxoproline-dependent cleavage of ATP) [Pseudomonas putida]; 9.5 (component B) [Pseudomonas putida]
Purification: separate purification of components A and B [Pseudomonas putida]

Williamson, J.M.; Meister, A. New substrates of 5-oxo-L-prolinase (1982), J. Biol. Chem., 257, 12039-12042.
Organisms: Mus musculus, Rattus norvegicus
Protein: rat [Rattus norvegicus]
Substrates and products: 2-imidazoline-4-carboxylate + ATP + H2O -> 2-imidazoline-4-carboxylate + ADP + phosphate (does not undergo ring cleavage, but stimulates formation of inorganic phosphate from ATP) [Rattus norvegicus]; 2-imidazolinone-4-carboxylate + H2O -> ? [Rattus norvegicus]; 2-oxo-5,5-dimethylthiazolidine-4-carboxylate + H2O -> ? [Rattus norvegicus]; 2-piperidone-6-carboxylate + ATP + H2O -> 2-aminoadipate + phosphate + ADP [Rattus norvegicus]; 2-thiazolinone-4-carboxylate + H2O -> ? [Rattus norvegicus]; 3-oxy-5-oxoproline + H2O -> 3-oxyglutamate + phosphate [Rattus norvegicus]; 4-oxy-5-oxoproline + H2O -> 4-oxyglutamate + phosphate [Rattus norvegicus]; 5-oxo-L-proline + H2O + ATP -> L-glutamate + ADP + phosphate [Mus musculus, Rattus norvegicus]; DL-2-oxo-3,3-dimethylthiazolidine-4-carboxylate + H2O -> ? [Rattus norvegicus]; DL-cis-2-oxo-5-methyloxazolidine-4-carboxylate + H2O -> DL-threonine + ADP + phosphate [Rattus norvegicus]; L-2-iminothiazolidine-4-carboxylate + H2O -> L-cystine [Rattus norvegicus]; L-2-oxooxazolidine-4-carboxylate + H2O + ATP -> L-serine + ADP + phosphate [Rattus norvegicus]; L-dihydroorotate + H2O -> ? (do not undergo ring cleavage, but stimulates formation of inorganic phosphate from ATP) [Rattus norvegicus]; L-trans-2-oxo-5-methyloxazolidine-4-carboxylate + H2O -> L-threonine + ADP + phosphate [Rattus norvegicus]; L-thioproline is no substrate [Rattus norvegicus]
Inhibitors (-): 5-oxo-L-proline (inhibition of IPTase activity) [Rattus norvegicus]; DL-cis-2-oxo-5-methyloxazolidine-4-carboxylate (inhibition of IPTase activity) [Rattus norvegicus]; L-2-imidazolidone-4-carboxylate [Mus musculus, Rattus norvegicus]; L-2-iminothiazolidine-4-carboxylate (inhibition of IPTase activity) [Rattus norvegicus]; L-2-oxooxazolidine-4-carboxylate (inhibition of IPTase activity) [Rattus norvegicus]; L-2-Oxothiazolidine-4-carboxylate [Mus musculus]; L-2-Oxothiazolidine-4-carboxylate (inhibition of IPTase activity) [Rattus norvegicus]; L-trans-2-oxo-5-methyloxazolidine-4-carboxylate (inhibition of glutamate formation; inhibition of IPTase activity) [Rattus norvegicus]
Source tissue: kidney [Mus musculus, Rattus norvegicus]
Subunits: dimer [Rattus norvegicus]

Williamson, J.M.; Meister, A. Effect of sulfhydryl group modification on the activities of 5-oxo-L-prolinase (1982), J. Biol. Chem., 257, 9161-9172.
Organisms: Rattus norvegicus
Protein: rat
Natural substrates and products: 5-oxo-L-proline + H2O + ATP -> L-glutamate + ADP + phosphate
Substrates and products: 2-imidazolidone-4-carboxylate + ATP + H2O -> 2-imidazolidone + ADP + phosphate (promotes enzymatic hydrolysis of ATP but is not itself hydrolyzed); 5'-p-fluorosulfonylbenzoyladenosine + H2O -> ?; 5'-p-fluorosulfonylbenzoylinosine + H2O -> ?; ATP + H2O -> ?; GTP + H2O -> ?; ITP + H2O -> ?; UTP + H2O -> ?
Metals and ions: Ca2+ (promotes activity significantly); Co2+ (promotes activity significantly); Mg2+
Inhibitors (-): DTNB (could be reactivated with dithiothreitol); N-ethylmaleimide
KM: 0.008 mM for 5-oxo-L-proline; 0.009 mM for 5-oxo-L-proline (treated with N-ethylmaleimide); 0.13 mM for ITP (measured in absence of 5-oxoproline); 0.17 mM for ATP
Specific activity: 7 µmol/min/mg; 87 µmol/min/mg
Source tissue: kidney
Subunits: dimer (2 * 142000, SDS-PAGE); tetramer (4 * 115000, SDS-PAGE)
Molecular weight: 115000 Da (4 * 115000, SDS-PAGE); 142000 Da (2 * 142000, SDS-PAGE); 325000 Da (gel filtration); 420000 Da

Griffith, O.W.; Meister, A. Interaction of 5-oxo-L-prolinase with nucleoside triphosphates. Evidence suggesting substrate-dependent conformational change (1982), J. Biol. Chem., 257, 4392-4397.
Organisms: Rattus norvegicus
Protein: rat
Natural substrates and products: 5-oxo-L-proline + H2O + ATP -> L-glutamate + ADP + phosphate
Substrates and products: 2-imidazolidone-4-carboxylate + ATP + H2O -> 2-imidazolidone + ADP + phosphate (promotes enzymatic hydrolysis of ATP but is not itself hydrolyzed); 2-piperidone-6-carboxylate + ATP + H2O -> 2-aminoadipate + phosphate + ADP; 3-methyl-5-oxoproline + H2O -> 2-amino-3-methylpentanedioic acid; 4-methyl-5-oxoproline + H2O -> 2-amino-4-methylpentanedioic acid; ATP + H2O -> ?; GTP + H2O -> ?; ITP + H2O -> ?; 5-oxo-D-proline, 2-pyrrolidone-4-carboxylate, N-methyl-5-oxo-L-proline and N-acetyl-L-alanine are no substrates; UTP + H2O -> ?
KM: 0.03 mM for ATP (without 5-oxoproline); 0.16 mM for 5-oxoproline (initial Km in presence of GTP); 0.17 mM for UTP (without 5-oxoproline); 0.17 mM for ITP (without 5-oxoproline); 0.18 mM for 5-oxoproline (initial Km in presence of ITP); 0.2 mM for 5-oxoproline (initial Km in presence of UTP); 0.41 mM for 5-oxoproline (in presence of ATP); 0.41 mM for ITP (5-oxoproline added); 0.42 mM for ATP (5-oxoproline added); 0.5 mM for 5-oxoproline (final Km in presence of UTP); 0.57 mM for 5-oxoproline (final Km in presence of GTP); 0.58 mM for 5-oxoproline (final Km in presence of ITP); 1.11 mM for UTP (5-oxoproline added)
Stability: unstable in absence of 5-oxo-L-proline

Griffith, O.W.; Meister, A. 5-Oxo-L-prolinase (L-pyroglutamate hydrolase). Studies of the chemical mechanism (1981), J. Biol. Chem., 256, 9981-9985.
Organisms: Rattus norvegicus
Protein: rat
Natural substrates and products: 5-oxo-L-proline + H2O + ATP -> L-glutamate + ADP + phosphate (conversion essentially irreversible, very slow reversal can be shown by measurement of ATP formation in presence of high glutamate concentrations)
Substrates and products: 2-imidazolidone-4-carboxylate + ATP + H2O -> 2-imidazolidone + ADP + phosphate (promotes enzymatic hydrolysis of ATP but is not itself hydrolyzed); 2-piperidone-6-carboxylate + ATP + H2O -> 2-aminoadipate + phosphate + ADP; 5-oxo-L-proline + H2O + ATP -> L-glutamate + ADP + phosphate; alpha-hydroxyglutarate lactone + H2O -> ?
Source tissue: kidney

Tsui, E.; Yeung, A. Development of gamma-glutamylcysteine synthetase and oxoprolinase in rat kidney (1979), Experientia, 35, 1293-1295.
Organisms: Rattus norvegicus, Rattus norvegicus Wistar albino
Protein: rat [Rattus norvegicus]
Natural substrates and products: 5-oxo-L-proline + H2O + ATP -> L-glutamate + ADP + phosphate [Rattus norvegicus, Rattus norvegicus Wistar albino]
Source tissue: kidney [Rattus norvegicus]

Mazelis, M.; Creveling, R.G. 5-Oxoprolinase (L-pyroglutamate hydrolase) in higher plants (1978), Plant Physiol., 62, 798-801.
Organisms: Brassica oleracea, Brassica rapa, Cucurbita pepo, Daucus carota, Pisum sativum, Pseudomonas sp., Raphanus sativus, Rattus norvegicus, Solanum tuberosum, Spinacia oleracea, Triticum aestivum
Protein: cauliflower [Brassica oleracea]; turnip [Brassica rapa]; squash [Cucurbita pepo]; carrot [Daucus carota]; pea [Pisum sativum]; radish [Raphanus sativus]; rat [Rattus norvegicus]; potato [Solanum tuberosum]; spinach [Spinacia oleracea]; wheat [Triticum aestivum]
Natural substrates and products: 5-oxo-L-proline + H2O + ATP -> L-glutamate + ADP + phosphate [Rattus norvegicus, Triticum aestivum, Spinacia oleracea, Pisum sativum, Solanum tuberosum, Pseudomonas sp., Daucus carota, Raphanus sativus, Brassica oleracea, Cucurbita pepo, Brassica rapa]
Substrates and products: ATP + 5-oxo-L-proline + 2 H2O -> ADP + phosphate + L-glutamate (ATP in form of MnATP2-) [Triticum aestivum]; ATP + H2O -> ? [Rattus norvegicus, Triticum aestivum]; GTP + H2O -> ? [Rattus norvegicus, Triticum aestivum]; ITP + H2O -> ? [Rattus norvegicus, Triticum aestivum]; MgATP2- + H2O -> ? [Triticum aestivum]; CTP and UTP are poor substrates [Triticum aestivum]
Metals and ions: K+ (requires monovalent cation, K+ or NH4+) [Rattus norvegicus, Triticum aestivum, Pseudomonas sp.]; Mg2+ [Rattus norvegicus, Triticum aestivum]; Mn2+ [Rattus norvegicus, Triticum aestivum]; Rb+ [Triticum aestivum]
Inhibitors (-): iodoacetamide [Rattus norvegicus, Triticum aestivum]; L-2-imidazolidone-4-carboxylate [Rattus norvegicus, Triticum aestivum]; N-ethylmaleimide [Rattus norvegicus, Triticum aestivum]
KM: 0.014 mM for 5-oxo-L-proline [Triticum aestivum]; 0.14 mM for 5-oxoproline [Pseudomonas sp.]; 0.17 mM for ATP [Rattus norvegicus, Triticum aestivum]; 0.4 mM for ATP [Triticum aestivum]; 0.5 mM for 5-oxoproline [Rattus norvegicus]; 0.5 mM for MnATP2- [Triticum aestivum]; 1 mM for ATP [Pseudomonas sp.]; 4.2 mM for MgATP2- [Triticum aestivum]
Specific activity: 20.1 µmol/min/mg [Triticum aestivum]
Source tissue: bud [Brassica oleracea]; fruit [Cucurbita pepo]; germ [Triticum aestivum]; kidney [Rattus norvegicus]; leaf [Spinacia oleracea, Brassica rapa]; root [Daucus carota, Raphanus sativus, Brassica rapa]; seed [Pisum sativum]; tuber [Solanum tuberosum]
Molecular weight: 230000 Da (zonal sedimentation in sucrose density gradient) [Rattus norvegicus]; 325000 Da [Rattus norvegicus]; 460000 Da (gel filtration) [Rattus norvegicus]
pH optimum: 9.5 [Triticum aestivum]

Griffith, O.W.; Meister, A. Dependence of energy coupling on nucleotide base structure in the reaction catalyzed by 5-oxo-L-prolinase (1976), Biochem. Biophys. Res. Commun., 70, 759-765.
Organisms: Rattus norvegicus
Protein: rat
Natural substrates and products: 5-oxo-L-proline + H2O + ATP -> L-glutamate + ADP + phosphate
Substrates and products: ATP + H2O -> ?; dATP + H2O -> ?; GTP + H2O -> ?; ITP + H2O -> ?; UTP + H2O -> ?
Inhibitors (-): 5-oxo-L-proline (inhibition of IPTase activity)
Specific activity: 50 µmol/min/mg
Source tissue: kidney
pH range: 5.4-11.3
Stability: unstable in absence of 5-oxo-L-proline

Van Der Werf, P.; Griffith, O.W.; Meister, A. 5-Oxo-L-prolinase (L-pyroglutamate hydrolase) purification and catalytic properties (1975), J. Biol. Chem., 250, 6686-6692.
Organisms: Bos taurus, Canis lupus familiaris, Felis catus, Mus musculus, Rattus norvegicus Sprague-Dawley, Oryctolagus cuniculus, Ovis aries, Rattus norvegicus, Sus scrofa
Protein: cow [Bos taurus]; dog [Canis lupus familiaris]; cat [Felis catus]; rabbit [Oryctolagus cuniculus]; sheep [Ovis aries]; rat [Rattus norvegicus]; pig [Sus scrofa]
Natural substrates and products: 5-oxo-L-proline + H2O + ATP -> L-glutamate + ADP + phosphate [Mus musculus, Rattus norvegicus, Sus scrofa, Bos taurus, Oryctolagus cuniculus, Ovis aries, Canis lupus familiaris, Felis catus]
Substrates and products: 2-imidazolidone-4-carboxylate + ATP + H2O -> 2-imidazolidone + ADP + phosphate [Rattus norvegicus]; 2-piperidone-6-carboxylate + ATP + H2O -> 2-aminoadipate + phosphate + ADP [Rattus norvegicus]; 3-oxy-5-oxoproline + H2O -> 3-oxyglutamate + phosphate [Rattus norvegicus]; 4-oxy-5-oxoproline + H2O -> 4-oxyglutamate + phosphate [Rattus norvegicus]; ATP + H2O -> ? [Rattus norvegicus, Rattus norvegicus Sprague-Dawley]; dATP + H2O -> ? [Rattus norvegicus, Rattus norvegicus Sprague-Dawley]; GTP + H2O -> ? [Rattus norvegicus, Rattus norvegicus Sprague-Dawley]; ITP + H2O -> ? [Rattus norvegicus, Rattus norvegicus Sprague-Dawley]; L-proline, 2-pyrrolidone, N-methyl-5-oxo-L-proline, DL-piperidine-2-carboxylic acid and cyclohexanone-3-carboxylic acid are no substrates [Rattus norvegicus, Rattus norvegicus Sprague-Dawley]; UTP + H2O -> ? [Rattus norvegicus]
Metals and ions: K+ (requires monovalent cation, K+ or NH4+) [Rattus norvegicus]; Mg2+ [Rattus norvegicus]; Mn2+ [Rattus norvegicus]
Inhibitors (-): iodoacetamide [Rattus norvegicus]; L-2-imidazolidone-4-carboxylate [Mus musculus, Rattus norvegicus]; L-dihydroorotic acid [Mus musculus, Rattus norvegicus]; N-ethylmaleimide [Rattus norvegicus]; p-hydroxymercuribenzoate [Rattus norvegicus]
KM: 0.05 mM for 5-oxoproline [Rattus norvegicus]; 0.17 mM for ATP [Rattus norvegicus]
Specific activity: 0.88 µmol/min/mg [Rattus norvegicus]
Source tissue: brain [Mus musculus, Rattus norvegicus, Sus scrofa, Oryctolagus cuniculus]; ciliary body [Rattus norvegicus, Oryctolagus cuniculus]; kidney [Mus musculus, Rattus norvegicus, Sus scrofa, Bos taurus, Oryctolagus cuniculus, Ovis aries, Canis lupus familiaris, Felis catus]; liver [Mus musculus, Rattus norvegicus, Sus scrofa, Oryctolagus cuniculus]; lung [Rattus norvegicus]; ovary [Oryctolagus cuniculus]; spleen [Rattus norvegicus, Oryctolagus cuniculus]
Molecular weight: 325000 Da (gel filtration) [Rattus norvegicus]
pH optimum: 7 (second pH optimum at pH 9.7) [Rattus norvegicus]; 9.7 (second pH optimum at pH 7.0) [Rattus norvegicus]
pH range: 5.5-11.2 [Rattus norvegicus]
Storage: 4°C, 30 mM Tris-HCl buffer pH 7.8, 10 mM potassium chloride, 1 mM MgCl2, 5 mM 5-oxoproline, activity decreases to about 60% of its initial value after 2 days, 42% after 4 days and 40% after 5-6 days, addition of dithiothreitol leads to 104% of initial activity [Rattus norvegicus]

Wendel, A.; Flugge, U.J. 5-Oxoprolinase from rat kidney, I assay, purification, and determination of kinetic parameters (1975), Hoppe-Seyler's Z. Physiol. Chem., 356, 873-880.
Organisms: Mus musculus, Rattus norvegicus
Protein: rat [Rattus norvegicus]
Natural substrates and products: 5-oxo-L-proline + H2O + ATP -> L-glutamate + ADP + phosphate [Mus musculus, Rattus norvegicus]
Substrates and products: MgATP2- + H2O -> ? [Rattus norvegicus]
Inhibitors (-): imidazolone carboxylate [Rattus norvegicus]
KM: 0.0316 mM for 5-oxoproline [Rattus norvegicus]; 0.1727 mM for MgATP2- [Rattus norvegicus]
kcat: 0.117 s-1 for 5-oxo-L-proline [Rattus norvegicus]
Specific activity: 0.122 µmol/min/mg [Rattus norvegicus]
Source tissue: choroid plexus [Mus musculus, Rattus norvegicus]; ciliary body [Rattus norvegicus]; kidney [Mus musculus, Rattus norvegicus]

Wendel, A.; Flugge, U.J.; Jenke, H.S. 5-Oxoprolinase from rat kidney, II molecular weight determinations (1975), Hoppe-Seyler's Z. Physiol. Chem., 356, 881-885.
Organisms: Rattus norvegicus
Protein: rat
Natural substrates and products: 5-oxo-L-proline + H2O + ATP -> L-glutamate + ADP + phosphate
Substrates and products: MgATP2- + H2O -> ?
Specific activity: 0.122 µmol/min/mg
Source tissue: kidney
Subunits: dimer (2 * 142000, SDS-PAGE); tetramer (4 * 115000, SDS-PAGE)
Molecular weight: 115000 Da (4 * 115000, SDS-PAGE); 142000 Da (2 * 142000, SDS-PAGE); 230000 Da (zonal sedimentation in sucrose density gradient); 460000 Da (gel filtration)

Van Der Werf, P.; Stephani, R.A.; Meister, A. Accumulation of 5-oxoproline in mouse tissues after inhibition of 5-oxoprolinase and administration of amino acids: Evidence for function of the gamma-glutamyl cycle (1974), Proc. Natl. Acad. Sci. USA, 71, 1026-1029.
Organisms: Homo sapiens, Mus musculus, Pseudomonas sp., Rattus norvegicus
Protein: human [Homo sapiens]; rat [Rattus norvegicus]
Natural substrates and products: 5-oxo-L-proline + H2O + ATP -> L-glutamate + ADP + phosphate [Mus musculus, Homo sapiens, Rattus norvegicus, Pseudomonas sp.]
Inhibitors (-): L-2-imidazolidone-4-carboxylate [Mus musculus, Rattus norvegicus]; L-dihydroorotic acid [Mus musculus, Rattus norvegicus]
Source tissue: brain [Mus musculus, Homo sapiens, Rattus norvegicus]; choroid plexus [Mus musculus, Rattus norvegicus]; eye [Mus musculus]; fibroblast [Homo sapiens]; kidney [Mus musculus, Homo sapiens, Rattus norvegicus]; liver [Mus musculus, Homo sapiens, Rattus norvegicus]; skin [Mus musculus, Homo sapiens]

Van Der Werf, P.; Meister, A. Isolation of 5-oxoprolinase from a prokaryote (1974), Biochem. Biophys. Res. Commun., 56, 90-96.
Organisms: Mus musculus, Pseudomonas sp., Rattus norvegicus
Protein: rat [Rattus norvegicus]
Natural substrates and products: 5-oxo-L-proline + H2O + ATP -> L-glutamate + ADP + phosphate [Mus musculus, Rattus norvegicus, Pseudomonas sp.]
Metals and ions: K+ (requires monovalent cation, K+ or NH4+) [Rattus norvegicus, Pseudomonas sp.]
KM: 0.05 mM for 5-oxoproline [Rattus norvegicus]; 0.14 mM for 5-oxoproline [Pseudomonas sp.]
Specific activity: 3.4 µmol/min/mg [Pseudomonas sp.]
Source tissue: kidney [Mus musculus, Rattus norvegicus]
pH optimum: 7.8-8 (Tris-HCl buffer) [Rattus norvegicus, Pseudomonas sp.]
Storage: 0°C, stable for up to 2 months [Pseudomonas sp.]

Van Der Werf, P.; Stephani, R.A.; Orlowski, M.; Meister, A. Inhibition of 5-oxoprolinase by 2-imidazolidone-4-carboxylic acid (1973), Proc. Natl. Acad. Sci. USA, 70, 759-761.
Organisms: Homo sapiens, Mus musculus, Rattus norvegicus Sprague-Dawley, Rattus norvegicus
Protein: human [Homo sapiens]; rat [Rattus norvegicus]
Natural substrates and products: 5-oxo-L-proline + H2O + ATP -> L-glutamate + ADP + phosphate [Mus musculus, Homo sapiens, Rattus norvegicus, Rattus norvegicus Sprague-Dawley]
Inhibitors (-): L-2-imidazolidone-4-carboxylate [Mus musculus, Rattus norvegicus]
Source tissue: kidney [Mus musculus, Homo sapiens, Rattus norvegicus]
Application: medicine (animal model for the human condition 5-oxoprolinuria, an inborn deficiency of renal 5-oxoprolinase activity) [Homo sapiens, Rattus norvegicus]

Van Der Werf, P.; Orlowski, M.; Meister, A. Enzymatic conversion of 5-oxo-L-proline (L-pyrrolidone carboxylate) to L-glutamate coupled with cleavage of adenosine triphosphate to adenosine diphosphate, a reaction in the gamma-glutamyl cycle (1971), Proc. Natl. Acad. Sci. USA, 68, 2982-2985.
Organisms: Homo sapiens, Ovis aries, Rattus norvegicus, Sus scrofa
Protein: human [Homo sapiens]; sheep [Ovis aries]; rat [Rattus norvegicus]; pig [Sus scrofa]
Natural substrates and products: 5-oxo-L-proline + H2O + ATP -> L-glutamate + ADP + phosphate [Homo sapiens, Rattus norvegicus, Sus scrofa, Ovis aries]
Substrates and products: MgATP2- + H2O -> ? [Rattus norvegicus]
Metals and ions: K+ (requires monovalent cation, K+ or NH4+) [Rattus norvegicus]; Mg2+ [Rattus norvegicus]; Mn2+ [Rattus norvegicus]
KM: 0.1 mM for MgATP2- [Rattus norvegicus]
Source tissue: brain [Homo sapiens, Rattus norvegicus, Sus scrofa]; cardiac muscle [Rattus norvegicus, Sus scrofa]; intestine [Rattus norvegicus]; kidney [Homo sapiens, Rattus norvegicus, Sus scrofa, Ovis aries]; liver [Homo sapiens, Rattus norvegicus, Sus scrofa]; lung [Homo sapiens, Rattus norvegicus]; spleen [Rattus norvegicus]
pH optimum: 7.8 [Rattus norvegicus]
Storage: 4°C, loses progressively activity, 60% initial activity lost in 6 days, activity completely restored upon addition of 5 mM dithiothreitol [Rattus norvegicus]

Ye, G.J.; Breslow, E.; Meister, A. The amino acid sequence of rat kidney 5-oxo-L-prolinase determined by cDNA cloning (1996), J. Biol. Chem., 271, 32293-32300.
Organisms: Pseudomonas putida, Rattus norvegicus
Protein: Oplah (P97608) (rat) [Rattus norvegicus]
Natural substrates and products: 5-oxo-L-proline + H2O + ATP -> L-glutamate + ADP + phosphate [Pseudomonas putida, Rattus norvegicus]
Source tissue: brain [Rattus norvegicus]; cardiac muscle [Rattus norvegicus]; kidney [Rattus norvegicus]; liver [Rattus norvegicus]; lung [Rattus norvegicus]; skeletal muscle [Rattus norvegicus]; spleen [Rattus norvegicus]; testis [Rattus norvegicus]
Subunits: dimer (2 * 142000, SDS-PAGE) [Rattus norvegicus]; polymer (component A 1 * 65500 + 1 * 50000, component B 1 * 80000, SDS-PAGE) [Pseudomonas putida]
Molecular weight: 50000 Da (component A 1 * 65500 + 1 * 50000, component B 1 * 80000, SDS-PAGE) [Pseudomonas putida]; 65500 Da (component A 1 * 65500 + 1 * 50000, component B 1 * 80000, SDS-PAGE) [Pseudomonas putida]; 80000 Da (component A 1 * 65500 + 1 * 50000, component B 1 * 80000, SDS-PAGE) [Pseudomonas putida]; 137800 Da (calculated from amino acid sequence) [Rattus norvegicus]; 142000 Da (2 * 142000, SDS-PAGE) [Rattus norvegicus]; 325000 Da (gel filtration) [Rattus norvegicus]
Cloning: amino acid sequence determined by cDNA cloning, gene expressed in Escherichia coli [Rattus norvegicus]

Srivenugopal, K.S.; Ali-Osman, F. Activity and distribution of the cysteine prodrug activating enzyme, 5-oxo-L-prolinase, in human normal and tumor tissues (1997), Cancer Lett., 117, 105-111.
Organisms: Homo sapiens
Protein: human
Natural substrates and products: 5-oxo-L-proline + H2O + ATP -> L-glutamate + ADP + phosphate
Substrates and products: L-2-oxothiazolidine-4-carboxylate + H2O + ATP -> L-cysteine + ADP + phosphate
Source tissue: breast (normal and cancer tissues); colon (normal and cancer tissues); ovary (normal and cancer tissues)
Storage: -70°C, no loss of activity detected
Application: medicine (reduces normal tissue toxicity of anticancer agents)

Chen, X.; Schecter, R.L.; Griffith, O.W.; Hayward, M.A.; Alpert, L.C.; Batist, G. Characterization of 5-oxo-L-prolinase in normal and tumor tissues of humans and rats: A potential new target for biochemical modulation of glutathione (1998), Clin. Cancer Res., 4, 131-138.
Organisms: Homo sapiens, Rattus norvegicus
Protein: human [Homo sapiens]; rat [Rattus norvegicus]
Natural substrates and products: 5-oxo-L-proline + H2O + ATP -> L-glutamate + ADP + phosphate [Homo sapiens, Rattus norvegicus]
Substrates and products: L-2-oxothiazolidine-4-carboxylate + H2O + ATP -> L-cysteine + ADP + phosphate [Homo sapiens, Rattus norvegicus]
Localisation: cytoplasm [Homo sapiens, Rattus norvegicus]
Source tissue: blood (peripheral mononuclear cells) [Homo sapiens]; kidney [Homo sapiens, Rattus norvegicus]; liver [Homo sapiens, Rattus norvegicus]; lung [Homo sapiens, Rattus norvegicus]; stomach [Homo sapiens]
Subunits: dimer (2 * 140000, SDS-PAGE) [Rattus norvegicus]
Molecular weight: 140000 Da (2 * 140000, SDS-PAGE) [Rattus norvegicus]
Storage: -80°C, no activity lost for up to 1 week [Rattus norvegicus]
Application: medicine (potenial implications for carcinogenesis and cancer chemotherapy) [Homo sapiens]; medicine (animal model for the human condition 5-oxoprolinuria, an inborn deficiency of renal 5-oxoprolinase activity) [Homo sapiens, Rattus norvegicus]

Chen, X.; Batist, G. Sensitization effect of L-2-oxothiazolidine-4-carboxylate on tumor cells to melphalan and the role of 5-oxo-L-prolinase in glutathione modulation in tumor cells (1998), Biochem. Pharmacol., 56, 743-749.
Organisms: Homo sapiens
Protein: human; breast cancer cell line MCF7
Natural substrates and products: 5-oxo-L-proline + H2O + ATP -> L-glutamate + ADP + phosphate
Inhibitors (-): L-2-Oxothiazolidine-4-carboxylate (competitive inhibitor)
Source tissue: blood (peripheral mononuclear cells); breast (normal and cancer tissues)
Cloning: cDNA in pT7-7, subcloned into mammalian expression vector pRc/CMV, transfected into MCF7
Application: medicine (clinical applications, substrate 5-oxo-L-proline sensitizes tumors to the alkylating agent melphalan)

Jaeger, M.; Weber, P.; Wolf, S. Immunohistochemical localization of 5-oxo-L-prolinase, an enzyme of the gamma-glutamyl cycle, in porcine brain microvessels (1999), FEBS Lett., 445, 215-217.
Organisms: Sus scrofa
Protein: pig
Natural substrates and products: 5-oxo-L-proline + H2O + ATP -> L-glutamate + ADP + phosphate
Source tissue: brain; kidney

Weber, P.; Jaeger, M.; Bangsow, T.; Knell, G.; Piechaczek, K.; Koch, J.; Wolf, S. Kinetic parameters and tissue distribution of 5-oxo-L-prolinase determined by a fluorimetric assay (1999), J. Biochem. Biophys. Methods, 38, 71-82.
Organisms: Rattus norvegicus, Sus scrofa
Protein: rat [Rattus norvegicus]; pig [Sus scrofa]
Natural substrates and products: 5-oxo-L-proline + H2O + ATP -> L-glutamate + ADP + phosphate [Rattus norvegicus, Sus scrofa]
KM: 0.008 mM for 5-oxo-L-proline [Rattus norvegicus]; 0.05 mM for 5-oxoproline [Rattus norvegicus]; 0.0511 mM for 5-oxo-L-proline [Sus scrofa]
Specific activity: 3.6 µmol/min/mg [Sus scrofa]
Localisation: cytoplasm [Rattus norvegicus]
Source tissue: brain [Rattus norvegicus, Sus scrofa]; cardiac muscle [Rattus norvegicus, Sus scrofa]; kidney [Rattus norvegicus, Sus scrofa]; liver [Rattus norvegicus, Sus scrofa]
Stability: unstable in absence of 5-oxo-L-proline [Rattus norvegicus, Sus scrofa]
Storage: -80°C, no activity lost for up to 1 week [Rattus norvegicus]; 4°C, up to 30 h without decrease in activity [Rattus norvegicus]
Application: medicine [Rattus norvegicus]